Pathway figure: NAD+ biosynthetic pathways in S
Paper: Nicotinamide Riboside and Nicotinic Acid Riboside Salvage in Fungi and  Mammals. Peter Belenky, et al. J Biol Chem. 2009 Jan 2;284(1):158-164. PMC2610512, F1
Possible Homo sapiens genes, matched automatically to the figure's text: NMRK1, SIRT2, SIRT1, FGF4, FGF6, NAMPT, SLC17A1, PTPN13, SLC25A33, IGSF9

Caption: NAD+ biosynthetic pathways in S. cerevisiae and mammals. NAD+ is synthesized from tryptophan by the de novo biosynthetic pathway and from vitamin precursors, NA, Nam, and NR, through salvage pathways (, ). Salvage pathways in mammals and yeast differ in the utilization of Nam. Yeast convert Nam to NA via the nicotinamidase, Pnc1, whereas mammals convert Nam to nicotinamide mononucleotide (NMN) through the activity of the nicotinamide phosphoribosyltransferase, Nampt. In yeast, NR is salvaged via the Nrk1 pathway and the Urh1/Pnp1 pathway with slight flux through Meu1 (). In yeast, NaR is salvaged by Nrk1 and the Urh1/Pnp1 pathway (). According to the data in this study, mammalian Nrk-independent NR salvage relies solely on Pnp and, in yeast, Nrk-independent usage of NaR relies principally on Urh1. Urh1 is now classified as an NR hydrolase, with lower activity on uridine and NaR. ribo, riboside; ADPribo, ADP-ribose.
